Pathway figure: T-cell receptor (TCR) signaling to NFKB
Paper: NF-κB, the first quarter-century: remarkable progress and outstanding questions. Matthew S. Hayden, et al. Genes Dev. 2012 Feb 1;26(3):203-234. PMC3278889, Figure 5
Automatic matches of the figure's words to Homo sapiens gene names (unchecked): CD28, PC, CARD11, PDK1, BCL10, MALT1

Caption: T-cell receptor (TCR) signaling to NF-κB. TCR-induced NF-κB activation requires ligation of both the TCR and the associated coreceptor CD28. Signaling involves the formation of large supramolecular clusters at the interface of the T-cell and antigen-presenting cell (APC). In vivo TCR ligation occurs upon presentation of cognate antigen in MHC-I or MHC-II for CD8 and CD4 T cells, respectively, by activated APCs expressing costimulatory molecules such as B7.1 or B7.2. Antigen:MHC complexes are engaged by T cells expressing somatically encoded antigen-specific TCRs. TCR:MHC binding is augmented by CD8:MHC-I or CD4:MHC-II interactions. ITAM motifs on CD3ζ are phosphorylated, leading to recruitment and activation of the ZAP70 kinase, which in turn activates PLCγ. Active PLCγ leads to DAG production. Coreceptor ligation involves recognition of B7 molecules on the APC surface by the TCR coreceptor CD28. CD28 ligation results in activation of PI3K and phosphorylation of PIP2 to PIP3. PDK1 binds PIP3 and undergoes autophosphorylation, revealing a PKC-binding site. DAG, in conjunction with PDK1-mediated recruitment and phosphorylation, leads to activation of the atypical PKC family member PKCθ. PKCθ () and perhaps also the related family members PKCɛ and PKCη () are selectively required for the activation of NF-κB downstream from TCR. In addition to activating PKCθ, PDK1 also facilitates the formation of a signaling complex (; ) in which PKCθ and potentially other kinases phosphorylate CARD11 (; ; ). Phosphorylation of CARD11 results in a structural change that allows the formation of the CARD11, BCL10, and MALT1 (CBM) (; ) signaling complex. Recruitment of the IKK complex to the CBM through PKCθ () or ubiquitinated MALT1 (), together with recruitment of the TAK1 complex, perhaps through TRAF6-mediated ubiquitination of BCL10 (), results in the activation of IKK and the NF-κB signaling pathway.
